Melatonin receptor type 1A
Homo sapiens, CORUM

Activation of the MTNR1A (MT1) receptor increases the phosphorylation of the mitogen-activated protein kinase kinases 1 and 2 (MEK1 and MEK2), the extracellular signal-regulated kinases 1 and 2 (ERK1 and ERK2) and c-Jun N-terminal kinase (JNK) via pertussis toxin-sensitive and -insensitive G proteins (PMID: 18493248).

Synonyms: MTNR1A homodimer
Functions: G protein-coupled receptor signaling pathway; melatonin receptor activity
Disease: The level of MTNR1A (MT1) and MTNR1B (MT2) receptor expression is altered in ageing and in Alzheimer’s disease (PMID: 18493248).
Drugs: Agomelatine, an antidepressant, is a melatonin MT receptor agonist and serotonin 5HT2C receptor antagonist (PMID: 34673010). Numerous physiological functions of the pineal gland hormone melatonin are mediated via activation of two G-protein-coupled receptors, MT1 and MT2. The melatonergic drugs on the market, ramelteon and agomelatine, as well as the most advanced drug candidates under clinical evaluation, tasimelteon and TIK-301, are high-affinity nonselective MT1/MT2 agonists (PMID: 24228714).
Cell line: HEK293 cells
Purification: coimmunoprecipitation
Reference: PMID 15266022

Subunits (1):
- MTNR1A (melatonin receptor 1A): Melatonin receptor type 1A; 2 copies
